# Prl7d1
Organism: Mus musculus
Protein name: Prolactin-7D1

Receptors in cell-cell communication lists:
- Prlr (Prolactin receptor): listed by CellTalkDB; PMID 28245452